Pathway: ADP-L-glycero-beta-D-manno-heptose biosynthesis
Organism: Rhodopseudomonas palustris (strain BisA53)

Class: Nucleotide-sugar biosynthesis

Sub-pathway: ADP-L-glycero-beta-D-manno-heptose from D-glycero-beta-D-manno-heptose 7-phosphate
Step 1 of 4: Bifunctional protein HldE, gene hldE (RPE_1453), UniProt Q07RN1, EC 2.7.1.167, 2.7.7.70
  D-glycero-beta-D-manno-heptose 7-phosphate + ATP = D-glycero-beta-D-manno-heptose 1,7-bisphosphate + ADP + H(+) [RHEA:27473]
  D-glycero-beta-D-manno-heptose 1-phosphate + ATP + H(+) = ADP-D-glycero-beta-D-manno-heptose + diphosphate [RHEA:27465]
  Function: Catalyzes the phosphorylation of D-glycero-D-manno-heptose 7-phosphate at the C-1 position to selectively form D-glycero-beta-D-manno-heptose-1,7-bisphosphate.
  Function: Catalyzes the ADP transfer from ATP to D-glycero-beta-D-manno-heptose 1-phosphate, yielding ADP-D-glycero-beta-D-manno-heptose.
  Evidence for the pathway: by sequence model
Step 3 of 4: Bifunctional protein HldE, gene hldE (RPE_1453), UniProt Q07RN1, EC 2.7.1.167, 2.7.7.70
  D-glycero-beta-D-manno-heptose 7-phosphate + ATP = D-glycero-beta-D-manno-heptose 1,7-bisphosphate + ADP + H(+) [RHEA:27473]
  D-glycero-beta-D-manno-heptose 1-phosphate + ATP + H(+) = ADP-D-glycero-beta-D-manno-heptose + diphosphate [RHEA:27465]
  Function: Catalyzes the phosphorylation of D-glycero-D-manno-heptose 7-phosphate at the C-1 position to selectively form D-glycero-beta-D-manno-heptose-1,7-bisphosphate.
  Function: Catalyzes the ADP transfer from ATP to D-glycero-beta-D-manno-heptose 1-phosphate, yielding ADP-D-glycero-beta-D-manno-heptose.
  Evidence for the pathway: by sequence model
